Caption: The EGF receptor signaling pathway generated by using the data contained in HPRD. The graph was drawn by using Pajek program and further manipulated manually (). The major signaling molecules involved in the EGF receptor pathway are labeled in red boxes. The interactors of the major proteins are shown as small circles. The graphs are generated in Scalable Vector Graphics (SVG), which allows the user to zoom in without any loss of resolution. Clicking any node links to the corresponding molecule page in HPRD.
Paper: Development of Human Protein Reference Database as an Initial Platform for Approaching Systems Biology in Humans. Suraj Peri, et al. Genome Res. 2003 Oct;13(10):2363-2371. PMC403728, F5
Pathway figure: The EGF receptor signaling pathway generated by using the data contained in HPRD
